Target: TNIP1
Organism: Homo sapiens
Identifier: Q15025
Protein name: TNFAIP3-interacting protein 1

Regulation collected from pathway and interaction resources:
- MAPK1 (Mitogen-activated protein kinase 1) activates TNIP1 [CancerCellMap, HINT, HPRD, InnateDB, Lit-BM-17, NetPath, PhosphoPoint, SPIKE, Wang; PMID 12220502, 21988832, 26046540, 16713569]
- TBK1 (Serine/threonine-protein kinase TBK1) inhibits TNIP1 [HINT, SIGNOR; PMID 30561431, 36574265]
- AR (Androgen receptor) regulates transcription of TNIP1 [HTRIdb; PMID 20610535]
- ESR1 (Estrogen receptor) induces transcription of TNIP1 [HOCOMOCO, IntAct, PAZAR, DoRothEA confidence A; PMID 25303530]
- FOXP3 (Forkhead box protein P3) regulates transcription of TNIP1 [HTRIdb; PMID 20554955]
- PPARA (Peroxisome proliferator-activated receptor alpha) induces transcription of TNIP1 [ExTRI, NTNU.Curated; PMID 22001530]
- PPARG (Peroxisome proliferator-activated receptor gamma) induces transcription of TNIP1 [ExTRI, NTNU.Curated, ReMap, DoRothEA confidence D; PMID 22001530]
- hsa-miR-517a targets the mRNA of TNIP1 [miRTarBase; PMID 23448136]
- Phosphorylation at Ser122 by TBK1 [SIGNOR; PMID 36574265]
- Phosphorylation at Ser123 by TBK1 [SIGNOR; PMID 36574265]
- Binding partners, no direction known: AR [Cui2007, Wang]; BYSL [HuRI, InnateDB, IntAct; PMID 25416956, 32296183]; CCNG1 [InnateDB, IntAct, Lit-BM-17; PMID 21988832, 21516116, 25416956, 31515488]; FAM161A [HuRI, IntAct; PMID 25416956, 32296183]; GABARAPL1 [HINT, HuRI, IntAct; PMID 36574265, 25416956, 31515488, 32296183]; GABARAPL2 [HINT, HuRI, IntAct; PMID 36574265, 25416956, 32296183]; GIT2 [InnateDB, Lit-BM-17; PMID 21988832]; GTF2B [HuRI, IntAct; PMID 25416956, 31515488, 32296183]; HDDC3 [HINT, IntAct; PMID 33961781, 25416956]; KAT7 [Cui2007, Wang]; MAGEB18 [HPRD, InnateDB, IntAct, SPIKE; PMID 16189514, 25416956, 17145710]; MAP1LC3A [HINT, HuRI, IntAct; PMID 36574265, 25416956, 31515488, 32296183]; MAP1LC3B [HINT, IntAct; PMID 36574265, 25416956, 31515488]; MAP1LC3C [HINT, HuRI; PMID 36574265]; NDC80 [HuRI, IntAct; PMID 25416956, 29892012, 31515488, 32296183]; NME7 [HuRI, IntAct; PMID 21516116, 21988832, 25416956, 32296183]; OPTN [HINT, HuRI, IntAct, Lit-BM-17; PMID 25910212, 26871637, 30561431, 33961781, 21516116, 21988832, 23414517, 25416956, 31515488, 32296183]; PIN1 [HuRI, IntAct; PMID 21988832, 25416956, 32296183]; PNKP [HuRI, IntAct; PMID 25416956, 32296183]; RNF11 [HPRD, SPIKE; PMID 15231748, 16713569]; TCEA2 [HuRI, IntAct; PMID 21516116, 25416956, 31515488, 32296183]; TNFAIP3 [BioGRID, DOMINO, HINT, HPRD, HuRI, InnateDB, IntAct, Lit-BM-17, SPIKE; PMID 12586352, 11389905, 10385526, 12965196, 16684768, 18029035, 25165885, 30561431, 34839354, 21988832, 25416956, 31515488, 32296183, 16713569, 20599425]; TNIP1 [HINT, HuRI, IntAct, NetPath; PMID 30561431, 33182596, 34161781, 21988832, 25416956, 32296183, 12220502]; TNIP3 [HuRI, IntAct; PMID 25416956, 32296183]; TSG101 [HINT, HuRI, IntAct; PMID 33961781, 32296183]; TTF2 [HINT, HPRD, HuRI; PMID 12927788]; TXLNA [HuRI, IntAct; PMID 25416956, 32296183]; UBC [HINT, InnateDB, Lit-BM-17; PMID 18212736, 19285159, 23032186, 28190767, 28319114, 33182596, 34161781]; VPS33B [HINT, HuRI, IntAct; PMID 26871637, 25416956, 32296183]; ZBTB25 [HuRI, IntAct; PMID 25416956, 32296183]

Intercellular roles and location: intracellular
NetPath pathways: Epidermal growth factor receptor (EGFR); Tumor necrosis factor (TNF) alpha